MNXR193572: reaction in the MetaNetX namespace

Reaction: beta-D-Gal-(1->4)-alpha-D-Glc-(1->4)-alpha-D-GalNAc-(1->3)-alpha-D-GalNAc-PP-Und (MNXM1132651) + dTDP-3-acetamido-3,6-dideoxy-alpha-D-galactopyranose (MNXM5142) = alpha-D-Fuc3NAc-(1->4)-beta-D-Gal-(1->4)-alpha-D-Glc-(1->4)-alpha-D-GalNAc-(1->3)-alpha-D-GalNAc-PP-Und (MNXM1132652) + dTDP (MNXM152) + H(+) (MNXM1)
Mass and charge balanced.
Compounds:
- beta-D-Gal-(1->4)-alpha-D-Glc-(1->4)-alpha-D-GalNAc-(1->3)-alpha-D-GalNAc-PP-Und (MNXM1132651; metacycM:CPD-23934), C83H136N2O27P2, charge -2, SMILES CC(=O)N[C@H]1[C@@H](O[C@H]2[C@@H](O)[C@@H](CO)O[C@H](OP(=O)([O-])OP(=O)([O-])OC/C=C(/C)CC/C=C(/C)CC/C=C(/C)CC/C=C(/C)CC/C=C(/C)CC/C=C(/C)CC/C=C(/C)CC/C=C(/C)CC/C=C(\C)CC/C=C(\C)CCC=C(C)C)[C@@H]2NC(C)=O)O[C@H](CO)[C@H](O[C@H]2O[C@H](CO)[C@@H](O[C@@H]3O[C@H](CO)[C@H](O)[C@H](O)[C@H]3O)[C@H](O)[C@H]2O)[C@@H]1O
- dTDP-3-acetamido-3,6-dideoxy-alpha-D-galactopyranose (MNXM5142; chebi:63676), C18H27N3O15P2, charge -2, SMILES CC(=O)N[C@H]1[C@@H](O)[C@@H](C)O[C@H](OP(=O)([O-])OP(=O)([O-])OC[C@H]2O[C@@H](N3C=C(C)C(=O)NC3=O)C[C@@H]2O)[C@@H]1O
- alpha-D-Fuc3NAc-(1->4)-beta-D-Gal-(1->4)-alpha-D-Glc-(1->4)-alpha-D-GalNAc-(1->3)-alpha-D-GalNAc-PP-Und (MNXM1132652; metacycM:CPD-23935), C91H149N3O31P2, charge -2, SMILES CC(=O)N[C@H]1[C@@H](O)[C@@H](C)O[C@H](O[C@@H]2[C@H](O)[C@@H](O)[C@H](O[C@H]3[C@H](O)[C@@H](O)[C@@H](O[C@@H]4[C@H](O)[C@@H](NC(C)=O)[C@@H](O[C@H]5[C@@H](O)[C@@H](CO)O[C@H](OP(=O)([O-])OP(=O)([O-])OC/C=C(/C)CC/C=C(/C)CC/C=C(/C)CC/C=C(/C)CC/C=C(/C)CC/C=C(/C)CC/C=C(/C)CC/C=C(/C)CC/C=C(\C)CC/C=C(\C)CCC=C(C)C)[C@@H]5NC(C)=O)O[C@@H]4CO)O[C@@H]3CO)O[C@@H]2CO)[C@@H]1O
- dTDP (MNXM152; chebi:58369), C10H13N2O11P2, charge -3, SMILES CC1=CN([C@H]2C[C@H](O)[C@@H](COP(=O)([O-])OP(=O)([O-])[O-])O2)C(=O)NC1=O
- H(+) (MNXM1; mnx:PROTON), H, charge 1, SMILES [H+]
EC numbers: 2.4.1

The same reaction in each source database:
- MetaCyc RXN-21966: dTDP-3-acetamido-3-deoxy-alpha-D-fucose + beta-D-Gal-(1->4)-alpha-D-Glc-(1->4)-alpha-D-GalNAc-(1->3)-alpha-D-GalNAc-PP-Und => dTDP + alpha-D-Fuc3NAc-(1->4)-beta-D-Gal-(1->4)-alpha-D-Glc-(1->4)-alpha-D-GalNAc-(1->3)-alpha-D-GalNAc-PP-Und + H+
